Caption: Schematic diagram of the stringent response pathway in M. smegmatis activated under nutrient depletion. MprB-P and MprA-P are the phosphorylated forms of MprB and MprA respectively. Poly P serves as the phosphate donor in the conversion of MprB to MprB-P.
Paper: Phenotypic heterogeneity in mycobacterial stringent response. Sayantari Ghosh, et al. BMC Syst Biol. 2011;5:18-18. PMC3045321, Figure 1
Pathway figure: Schematic diagram of the stringent response pathway in M
